EC 3.2.1.10: oligo-1,6-glucosidase (BRENDA) (part 5 of 5)
Reaction: Hydrolysis of (1->6)-alpha-D-glucosidic linkages in some oligosaccharides produced from starch and glycogen by EC 3.2.1.1 (alpha-amylase), and in isomaltose

pH range:
- 4.1-10.2 (half-optima at pH 4.8 and 7.3); Weizmannia coagulans [Suzuki 1986]
- 4.3-9.8 (half-optima at pH 4.9 and 7.6); Bacillus thermoamyloliquefaciens KP1071 [Suzuki 1987]
- 4.9-9.5 (half-optima at pH 5.5 and 8.2); Bacillus cereus [Suzuki 1982a]
- 5.6-7; Thermoanaerobium sp. [Plant 1988]
- 5.7-8 (half-optima at pH 5.75 and 8.0); Bacillus subtilis [Schönert 1998]
- 6.2-8.6 (over 50% of maximal activity within this range, profile overview); Alkalihalophilus pseudofirmus [Wang 2017]

Temperature optimum:
- mutant SIQ/P is temperature-sensitive with a permissive temperature for catalysis of 20°C, at 37°C intracellular degradation of the mutant protein occurs; Homo sapiens [Proepsting 2003]
- 30 °C; Pisum sativum, Bifidobacterium breve [Kakefuda 1986, Pokusaeva 2009]
- 30 °C (assay at); Saccharomyces cerevisiae [Frandsen 2002, Yamamoto 2010, Teste 2010]
- 30 °C (recombinant His-tagged enzyme); Lactiplantibacillus plantarum subsp. plantarum [Delgado 2017]
- 30-40 °C; Alkalihalophilus pseudofirmus [Wang 2017]
- 35 °C (assay at); Bacillus cereus, Bacillus sp. (in: Bacteria) [Watanabe 2001, Noguchi 2003]
- 36 °C; Saccharomyces cerevisiae [Deng 2014]
- 37 °C; Homo sapiens, Bifidobacterium adolescentis, Bifidobacterium breve [Kano 1996, van den Broek 2003, Pokusaeva 2009]
- 37 °C (assay at); Homo sapiens [Gericke 2017]
- 41 °C; Bacillus cereus [Suzuki 1982a]
- 43 °C; Saccharomyces cerevisiae [Deng 2014]
- 45 °C; Bacillus sp. F5 [Yamamoto 1990]
- 46 °C; Saccharomyces cerevisiae [Deng 2014]
- 60 °C; Parageobacillus thermoglucosidasius [Suzuki 1979]
- 60 °C (assay at); Parageobacillus thermoglucosidasius [Watanabe 2002]
- 62 °C; Weizmannia coagulans [Suzuki 1986]
- 70-75 °C; Parageobacillus thermoglucosidasius [Watanabe 1989]
- 74 °C (half-optima at 58°C and 75°C); Bacillus thermoamyloliquefaciens KP1071 [Suzuki 1987]

Temperature range:
- 20-40 °C (activity range, recombinant enzyme, activity declines sharply above 40°C); Lactiplantibacillus plantarum subsp. plantarum [Delgado 2017]
- 27-53 °C (half-optima at 27°C and 53°C, no activity at 60°C); Bacillus cereus [Suzuki 1982a]
- 30-50 °C (profile overview, 50% of maximal activity at 50°C, maximal activity at 30-40°C); Alkalihalophilus pseudofirmus [Wang 2017]
- 47-75 °C (half-optima at 47°C and 75°C, no activity at 78°C); Weizmannia coagulans [Suzuki 1986]

pI:
- 5.9 (calculated from sequence); Sulfolobus acidocaldarius [Choi 2013]

pH stability:
- 3.5-11.3 (50% inactivation at pH 3.5 and 11.3 after incubation at 34°C for 15 h); Parageobacillus thermoglucosidasius [Suzuki 1987]
- 4.3-10.7 (50% inactivation at pH 4.3 and 10.7 after incubation at 34°C for 15 h); Bacillus thermoamyloliquefaciens KP1071 [Suzuki 1987]
- 5-9.1 (50% inactivation at pH 5.0 and 9.1 after incubation at 34°C for 15 h); Weizmannia coagulans [Suzuki 1987, Suzuki 1986]
- 5.3-7.8 (stable at 37°C for 1 h); Zalophus californianus [Wacker 1984]
- 5.7-9 (stable at 25°C for 15 h); Bacillus cereus [Suzuki 1982a]
- 6-9 (at 50°C, 10 min incubation); Bacillus sp. F5 [Yamamoto 1990]
- 6.5-7.3 (50% inactivation at pH 6.5 and 7.3 after incubation at 34°C for 15 h); Bacillus cereus [Suzuki 1987, Suzuki 1986]

Thermal stability:
- thermostability rises with proline content; Bacillus cereus, Weizmannia coagulans, Parageobacillus thermoglucosidasius, Bacillus flavocaldarius, Bacillus thermoamyloliquefaciens KP1071 [Suzuki 1987]
- 100 °C (half-life: 10.6 h); Sulfolobus acidocaldarius [Choi 2013]
- 105 °C (half-life: 1.8 h); Sulfolobus acidocaldarius [Choi 2013]
- 13-55 °C (heating for 10 min in 33.3 mM phosphate buffer, pH 6.8: no loss of activity from 13 to 40°C, 87% of activity at 45°C, 56% at 48°C, 25% at 50°C, no activity at 55°C); Bacillus cereus [Suzuki 1982a]
- 25-55 °C (stable for 15 h at pH 5.5-10.3 at 25°C, at pH 6.4-10.1 at 34°C, at pH 6.8-8.4 at 55°C, no activity after 15 h at pH 2.8 and 11.4 at 25°C, at pH 3.1 and 11.1 at 34°C, at pH 3.8 and 9.9 at 55°C); Bacillus thermoamyloliquefaciens KP1071 [Suzuki 1987]
- 29.9 °C (melting temperature, pH 8); Saccharomyces cerevisiae [Deng 2014]
- 30-85 °C (stable from 30 to 70°C, 50% inactivation at 71°C after 10 min); Parageobacillus thermoglucosidasius [Watanabe 1989]
- 33.2 °C (melting temperature, pH 8); Saccharomyces cerevisiae [Deng 2014]
- 35.7 °C (melting temperature, pH 8); Saccharomyces cerevisiae [Deng 2014]
- 36.3 °C (melting temperature, pH 7); Saccharomyces cerevisiae [Deng 2014]
- 36.6 °C (melting temperature, pH 6); Saccharomyces cerevisiae [Deng 2014]
- 37 °C (half-life 2.9 min); Saccharomyces cerevisiae [Deng 2014]
- 37 °C (half-life 23.2 min); Saccharomyces cerevisiae [Deng 2014]
- 37 °C (half-life 26.1 min); Saccharomyces cerevisiae [Deng 2014]
- 37 °C (half-life 27.4 min); Saccharomyces cerevisiae [Deng 2014]
- 38.8 °C (melting temperature, pH 7); Saccharomyces cerevisiae [Deng 2014]
- 4-60 °C (stable activity for 10 min at pH 6.8, 50% inactivation after 10 min at 70°C); Bacillus thermoamyloliquefaciens KP1071 [Suzuki 1987]
- 40 °C (half-life 0.8 min); Saccharomyces cerevisiae [Deng 2014]
- 40 °C (half-life 17.6 min); Saccharomyces cerevisiae [Deng 2014]
- 40 °C (half-life 18.5 min); Saccharomyces cerevisiae [Deng 2014]
- 40 °C (half-life 7.6 min); Saccharomyces cerevisiae [Deng 2014]
- 41.6 °C (melting temperature, pH 8); Saccharomyces cerevisiae [Deng 2014]
- 46.2 °C (melting temperature, pH 7); Saccharomyces cerevisiae [Deng 2014]
- 46.6 °C (melting temperature, pH 7); Saccharomyces cerevisiae [Deng 2014]
- 47 °C (melting temperature, pH 6); Saccharomyces cerevisiae [Deng 2014]
- 50-60 °C (stable up to 50°C, no activity at 60°C); Bacillus sp. F5 [Yamamoto 1990]
- 53 °C (stable at pH 6.8 for 10 min); Weizmannia coagulans [Suzuki 1986]
- 55.1 °C (melting temperature, pH 6); Saccharomyces cerevisiae [Deng 2014]
- 55.5 °C (melting temperature, pH 6); Saccharomyces cerevisiae [Deng 2014]
- 60 °C (almost no loss of activity for 5 min at 60°C, potassium phosphate buffer, pH 6.0); Anser anser [Galand 1990]
- 70 °C; Thermoanaerobium sp. [Plant 1988]
- 70 °C (50% inactivation after 10 min incubation at pH 6.8); Bacillus thermoamyloliquefaciens KP1071 [Suzuki 1987]
- 76 °C (half-life 20 min at pH 6.5); Thermoanaerobium sp. [Plant 1988]
- 95 °C (half-life: 33.8 h); Sulfolobus acidocaldarius [Choi 2013]

Stability:
- modulation of O-glycosylation by benzyl-2-acetamido-2-deoxy-alpha-D-galactopyranoside and N-glycosylation by deoxymannojirimycin is linked to a decreased capacity of sucrose-isomaltase to associate with detergent-resistant membranes; Homo sapiens [Wetzel 2009]
- N-terminal domain alpha/beta motifs are probably recognized by the endogenous GroEL protein, leading to binding and stabilization; Parageobacillus thermoglucosidasius [Watanabe 2002]

Storage:
- -20°C, purified enzyme, 6 months, no loss of activity; Bacillus cereus [Suzuki 1982a]
- 4°C, stored for at least 6 months without any loss of activity; Sulfolobus acidocaldarius [Choi 2013]

Organic solvents:
- Ethanol; Bacillus cereus [Suzuki 1986]
- Ethanol (50% inactivation after 5 h treatment with 32% ethanol at 25°C and pH 6.8); Weizmannia coagulans [Suzuki 1987, Suzuki 1986]
- Ethanol (50% inactivation after 5 h treatment with 41% ethanol at 25°C and pH 6.8); Bacillus thermoamyloliquefaciens KP1071 [Suzuki 1987]
- Ethanol (50% inactivation after 5 h treatment with 49% ethanol at 25°C and pH 6.8); Parageobacillus thermoglucosidasius [Suzuki 1987]
- Ethanol (fairly stable for 5 h at 4°C in 20% ethanol , 50% inactivation after 5 h treatment with 17% ethanol at 25°C and pH 6.8); Bacillus cereus [Suzuki 1987, Suzuki 1982a]

Crystal structure:
- hanging drop vapor diffusion method, 25°C; Bacillus cereus [Watanabe 1991, Watanabe 1997]
- hanging-drop vapour-diffusion method with PEG 3350 as the precipitant; Saccharomyces cerevisiae [Yamamoto 2008]
- isomaltase free and in complex with inhibitor maltose, hanging drop vapor diffusion method, 0.003 ml of protein solution containing 4.5 mg/ml protein is mixed with an equal volume of reservoir solution containing 50 mM HEPES, pH 7.3, 0.2 M lithium acetate, and 19% w?v PEG3350, 2 weeks, X-ray diffraction structure determination and analysis at 1.3 A and 1.6 A resolution, respectively; Saccharomyces cerevisiae [Yamamoto 2010]
- sucrase-isomaltase in apo form and in complex with kotalanol, hanging drop vapor diffusion method, using 0.1 M MgCl2, 0.1 M bis-Tris propane, pH 7.0, 15% (w/v) polyethylene glycol 4000; Homo sapiens [Sim 2010]

Cloning:
- 5'-flanking region of the gene; Homo sapiens [Wu 1992]
- cloning the region including the C-terminus of isomaltase and the N-terminus of sucrase subunit; Rattus norvegicus [Broyart 1990]
- construction of genetic library, DNA sequence determination and analysis of gene aglA, amino acid sequence determination, expression of the truncated enzyme fused to the N-terminus of lacZ in Escherichia coli XL1-Blue; Bifidobacterium adolescentis [van den Broek 2003]
- DNA and amino acid sequence determination and analysis, overexpression in Escherichia coli; Arthrobacter globiformis [Yamaguchi 2004]
- DNA and amino acid sequence determination, functional expression in CHO cells and in Xenopus laevis oocytes, in vitro translation; Necturus sp. [Finn 2001]
- expressed in Drosophila melanogaster S2 cells; Homo sapiens [Sim 2010]
- expressed in Sulfolobus acidocaldarius. Attempts to obtain soluble enzyme from Escherichia coli strains are unsuccessful; Sulfolobus acidocaldarius [Choi 2013]
- expression in Escherichia coli; Bacillus subtilis, Parageobacillus thermoglucosidasius, Bacillus cereus [Schönert 1998, Watanabe 1989, Watanabe 1991]
- expression of wild-type and mutant enzymes in Escherichia coli strain W3110; Bacillus sp. (in: Bacteria) [Noguchi 2003]
- gene amy112, DNA and amino acid sequence determination and analysis, sequence comparisons and phylogenetic analysis, recombinant expression of His-tagged wild-type and mutant enzymes in Escherichia coli strain BL21(DE3), subcloning in Escherichia coli strain DH5alpha; Alkalihalophilus pseudofirmus [Wang 2017]
- gene malL, DNA and amino acid sequence determination and analysis, sequence comparisons and phylogenetic tree, recombinant expression of His-tagged enzyme; Lactiplantibacillus plantarum subsp. plantarum [Delgado 2017]
- gene SI, sequence comparisons, recominant expression of wild-type and mutant enzymes in COS-1 cells; Homo sapiens [Gericke 2017]
- genes IMA1 to IMA5, DNA and aminmo acid sequence determination and analysis, transcriptional patterns, overexpression of the 5 genes in Saccharomyces cerevisiae strain JF1811; Saccharomyces cerevisiae [Teste 2010]
- His-tag; Bifidobacterium breve [Pokusaeva 2009]
- optimization of recombinant overproduction in Escherichia coli BL21(DE3) by coexpression with various Bacillus thermoglucosidarius chaperone proteins, i.e. Hsp60 team proteins GroES and GroEL, as well as Hsp70 team proteins GrpE, DnaK, and DnaJ, thereof the Hsp70 proteins have no effect on expression level, while the Hsp60 proteins, especially GroEL, increase the expression level by 3.8fold; Parageobacillus thermoglucosidasius [Watanabe 2002]
- overexpression of wild-type and mutant enzymes in Escherichia coli MV1184; Bacillus cereus [Watanabe 2001]
- recombinant expression of N-terminally His-tagged enzyme in Drosophila melanogaster S2 cells; Homo sapiens [Jones 2011]
- transient expression of wild-type and mutant enzyme Q1098P in COS-1 cells; Homo sapiens [Proepsting 2003]

Purification:
- after expression in Escherichia coli; Parageobacillus thermoglucosidasius [Watanabe 1989]
- from gall bladder epithelium; Necturus sp. [Finn 2001]
- nickel-Sepharose resin column chromatography; Homo sapiens [Sim 2010]
- purification of the enzyme complex from rat intestinal acetone powder, by solubilization with Triton X-100, gel filtration, dialysis, ion exchange chromatography, and preparative PAGE; Rattus norvegicus [Toda 2001]
- recombinant enzyme from Escherichia coli; Bifidobacterium adolescentis [van den Broek 2003]
- recombinant His-tagged enzyme by nickel affinity chromatography to homogeneity; Lactiplantibacillus plantarum subsp. plantarum [Delgado 2017]
- recombinant His-tagged wild-type enzyme 5.72fold and of mutant enzyme from Escherichia coli strain BL21(DE3) by nickel affinity chromatography, ultrafiltration, desalting gel filtration, and anion exchange chromatography, to homogeneity; Alkalihalophilus pseudofirmus [Wang 2017]
- recombinant N-terminally His-tagged enzyme from Drosophila melanogaster S2 cells by copper affinity chromatography and ion exchange chromatography; Homo sapiens [Jones 2011]
- recombinant wild-type and mutant enzymes from Escherichia coli MV1184; Bacillus cereus [Watanabe 2001]
- sucrase-free isomaltase and a sucrase-isomaltase from a wild-type and a sucrase-deficient mutant line, from intestine, by temperature adsorption-desorption affinity chromatography on Sephadex gel; Suncus murinus [Takesue 2001]

Renaturation:
- functional reconstitution of the purified enzyme in a lipid bilayer; Necturus sp. [Finn 2001]
- thermally inactivated enzyme is revived by GroEL; Parageobacillus thermoglucosidasius [Watanabe 2002]

Application:
- medicine (in type 2 diabetic patients enhanced SI enzyme activity may cause hyperglycemia, and aggravates diabetic conditions, the results of the study could be important for development of inhibitors); Homo sapiens [Gu 2007]
- medicine (metabolic enzyme sucrase-isomaltase is one of the most frequently mutated genes in a cohort of 105 chronic lymphocytic leukemia patients. Mutations result in loss of enzyme function by preventing the biosynthesis of catalytically competent sucrase-isomaltase at the cell surface. Mutations impair enzyme function by altering its trafficking along the secretory pathway. Loss-of-function mutations in sucrase-isomaltase result in gene expression patterns that depict ample metabolic reprogramming, pinpointing sucrase-isomaltase as a putative player in the cancer-associated metabolic switch); Homo sapiens [Rodriguez 2013]
- medicine (possibility for use as molecular marker in diagnosis of colon adenocarcinoma); Homo sapiens [Wiltz 1991]
- medicine (the enzyme can serve as therapeutic target for the treatment of digestive disorders or their sequelae); Homo sapiens [Eskandari 2011]
- nutrition feeding of maltase-glucoamylase null and wild-type mice with starch diets ad libitum and ad limitum. After ad libitum meals, null and wild-type mice have similar increases of blood glucose concentration. At low intakes, null mice have less fractional glucogenesis than wild-type mice. Null mice do not reduce fractional glucogenesis responses to ad libitum intakes demonstrating the dominant role of sucrose-isomaltase activity during full feeding; Mus musculus [Diaz-Sotomayor 2013]

Names used:
- cf. EC 3.2.1.20; Alkalihalophilus pseudofirmus [Wang 2017]
- enzyme belongs to alpha-glucoside hydrolase family 13; Saccharomyces cerevisiae [Frandsen 2002]
- enzyme belongs to the family 13 of glycosyl hydrolases; Bacillus sp. (in: Bacteria) [Noguchi 2003]
- oligo-1,6-glucosidases are a subfamily of the alpha-amylase family, classification; Bacillus cereus, Weizmannia coagulans, Bacillus sp. (in: Bacteria), Erwinia rhapontici, Parageobacillus thermoglucosidasius, Bacillus flavocaldarius, Bacillus subtilis [Oslancova 2002]
- the enzyme belongs to family 13 of glycosyl gydrolases; Bifidobacterium adolescentis [van den Broek 2003]
- the enzyme belongs to the family 31 of glycoside hydrolases; Homo sapiens [Jones 2011]
- the enzyme belongs to the glycosyl hydrolase family 13; Parageobacillus thermoglucosidasius [Watanabe 2002]
- AglA; Bifidobacterium adolescentis [van den Broek 2003]
- alpha-glucosidase; Pisum sativum, Bacillus cereus, Parageobacillus thermoglucosidasius, Bifidobacterium breve [Kakefuda 1986, Yoshigi 1986, Suzuki 1982a, Suzuki 1979, Pokusaeva 2009]
- alpha-glucosidase 2; Bifidobacterium breve [Pokusaeva 2009]
- Amy112; Alkalihalophilus pseudofirmus [Wang 2017]
- dextrin 6-alpha-D-glucanohydrolase; Rattus norvegicus, Parageobacillus thermoglucosidasius, Bacillus cereus, Bacillus thermoamyloliquefaciens KP1071, Geobacillus stearothermophilus [Hauri 1979, Watanabe 1989, Suzuki 1987, Suzuki 1984, Suzuki 1983, Suzuki 1982a, Suzuki 1982b, Suzuki 1979, Watanabe 1991, Watanabe 1997, Watanabe 2001]
- dextrin 6-alpha-glucanohydrolase; Saccharomyces cerevisiae, Bacillus sp. (in: Bacteria) [Frandsen 2002, Noguchi 2003]
- disaccharidase; Mus musculus [Bosse 2007]
- exo-oligo-1,6-glucosidase; Geobacillus stearothermophilus, Parageobacillus thermoglucosidasius, Bacillus cereus [Suzuki 1984, Suzuki 1983, Suzuki 1982a, Suzuki 1982b]
- HMPREF0531_13057 (locus name); Lactiplantibacillus plantarum subsp. plantarum [Delgado 2017]
- Ima2; Saccharomyces cerevisiae [Deng 2014]
- Ima3; Saccharomyces cerevisiae [Deng 2014]
- intestinal sucrase/isomaltase; Sus scrofa [Hertel 2000]
- isomaltase; Homo sapiens, Bacillus cereus, Zalophus californianus, Callorhinus ursinus, Sus scrofa, Rattus norvegicus, Saccharomyces cerevisiae, Suncus murinus, Rattus sp. [Beaulieu 1990, Kano 1996, Yoshigi 1986, Wacker 1984, Marshall 1977, Broyart 1990, Wiltz 1991, Lohse 2000, Takesue 2001, Yamamoto 2008, Minami 2008, Eskandari 2011, Yamamoto 2010, Teste 2010, Natori 2014]
- isomaltase (free isomaltase and complex-bound sucrase-isomaltase); Homo sapiens [Skovbjerg 1979]
- limit-dextrinase; Hordeum vulgare, Sus scrofa [Lecommandeur 1988, Marshall 1977]
- MalA; Sulfolobus acidocaldarius [Choi 2013]
- MalL; Bacillus subtilis, Lactiplantibacillus plantarum subsp. plantarum [Schönert 1998, Delgado 2017]
- O16G; Bacillus sp. (in: Bacteria) [Noguchi 2003]
- oligo-1, 6-glucosidase; Alkalihalophilus pseudofirmus [Wang 2017]
- oligo-1,4-1,6-alpha-glucosidase; Bacillus subtilis [Schönert 1998]
- oligo-1,6-glucosidase; Homo sapiens, Mus musculus, Bos taurus, Canis lupus familiaris, Macaca mulatta, Pan troglodytes, Rattus norvegicus, Suncus murinus, Oryctolagus cuniculus, Saccharomyces cerevisiae [Gu 2006, Bosse 2007, Gu 2007, Naumoff 2007, Yamamoto 2008]
- oligo-alpha-1,6-glucosidase; Lactiplantibacillus plantarum subsp. plantarum [Delgado 2017]
- S-I; Rattus norvegicus [Toda 2001]
- Saci1160 (locus name); Sulfolobus acidocaldarius [Choi 2013]
- Sea lion isomaltase; Zalophus californianus [Wacker 1984]
- SI; Sus scrofa, Homo sapiens [Hertel 2000, Proepsting 2003]
- sucrase; Homo sapiens [Proepsting 2003]
- sucrase isomaltase; Homo sapiens [Eskandari 2011]
- sucrase-isomaltase; Rattus norvegicus, Anser anser, Homo sapiens, Suncus murinus, Necturus sp., Mus musculus, Bos taurus, Canis lupus familiaris, Macaca mulatta, Pan troglodytes, Oryctolagus cuniculus [Hauri 1979, Galand 1990, Beaulieu 1990, Kano 1996, Skovbjerg 1979, Wu 1992, Broyart 1990, Wiltz 1991, Takesue 2001, Toda 2001, Finn 2001, Proepsting 2003, Gu 2006, Bosse 2007, Gu 2007, Suzuki 2008, Naumoff 2007, Yorita 2009, Wetzel 2009, Sim 2010, Jones 2011, Gericke 2017]
- sucrase-isomaltase (consisting of two polypeptid chains); Sus scrofa [Sj๖str๖m 1980]
- sucrase-isomaltase (glycoprotein consisting of two similiar subunits); Oryctolagus cuniculus [Quaroni 1974]
- sucrase-isomaltase (two separate enzymes, probably occur bound together in complex); Homo sapiens [Asp 1973]
- sucrase-isomaltase complex; Homo sapiens [Quezada-Calvillo 2008]
- sucrase-isomaltase-maltase; Bacillus subtilis [Schönert 1998]
- SUIS; Mus musculus, Bos taurus, Canis lupus familiaris, Macaca mulatta, Pan troglodytes, Homo sapiens, Rattus norvegicus, Suncus murinus, Oryctolagus cuniculus [Naumoff 2007]

References:
[Hauri 1979] Hauri, H.P.; Quaroni, A.; Isselbacher, K.J. Biogenesis of intestinal plasma membrane: posttranslational route and cleavage of sucrase-isomaltase (1979), Proc. Natl. Acad. Sci. USA, 76, 5183-5186.
[Sj๖str๖m 1980] Sj๖str๖m, H.; Noren, O.; Christiansen, L.; Wacker, H.; Semenza, G. A fully active, two-active-site, single-chain sucrase-isomaltase from pig small intestine. Implications for the biosynthesis of a mammalian integral stalked membrane protein (1980), J. Biol. Chem., 255, 11332-11338.
[Galand 1990] Galand, G. First purification and characterization of a sucrase-isomaltase from goose kidney microvillous membrane (1990), Biochim. Biophys. Acta, 1033, 35-40.
[Beaulieu 1990] Beaulieu, J.F.; Weiser, M.M.; Herrera, L.; Quaroni, A. Detection and characterization of sucrase-isomaltase in adult human colon and in colonic polyps (1990), Gastroenterology, 98, 1467-1477.
[Kano 1996] Kano, T.; Usami, Y.; Adachi, T.; Tatematsu, M.; Hirano, K. Inhibition of purified human sucrase and isomaltase by ethanolamine derivatives (1996), Biol. Pharm. Bull., 19, 341-344.
[Schönert 1998] Schönert, S.; Buder, T.; Dahl, M.K. Identification and enzymatic characterization of the maltose-inducible alpha-glucosidase MalL (sucrase-isomaltase-maltase) of Bacillus subtilis (1998), J. Bacteriol., 180, 2574-2578.
[Watanabe 1989] Watanabe, K.; Iha, H.; Ohashi, A.; Suzuki, Y. Cloning and expression in Escherichia coli of an extremely thermostable oligo-1,6-glucosidase gene from Bacillus thermoglucosidasius (1989), J. Bacteriol., 171, 1219-1222.
[Plant 1988] Plant, A.R.; Parratt, S.; Daniel, R.M.; Morgan, H.W. A cell-associated oligo-1,6-alpha-glucosidase from an extremely thermophilic anaerobic bacterium, Thermoanaerobium Tok6-B1 (1988), Biochem. J., 255, 865-868.
[Lecommandeur 1988] Lecommandeur, D.; MacGregor, A.W.; Daussant, J. Purification of germinated barley alpha-amylase isoenzymes and limit dextrinase by chromatofocusing and affinity chromatography (1988), J. Chromatogr., 441, 436-442.
[Suzuki 1987] Suzuki, Y.; Oishi, K.; Nakano, H.; Nagayama, T. A strong correlation between the increase in number of proline residues and the rise in thermostability of five Bacillus oligo-1,6-glucosidases (1987), Appl. Microbiol. Biotechnol., 26, 546-551.
[Kakefuda 1986] Kakefuda, G.; Duke, S.H.; Hostak, M.S. Chloroplast and extrachloroplast starch-degrading enzymes in Pisum sativum L. (1986), Planta, 168, 175-182.
[Suzuki 1986] Suzuki, Y.; Tomura, Y. Purification and characterization of Bacillus coagulans oligo-1,6-glucosidase (1986), Eur. J. Biochem., 158, 77-83.
[Yoshigi 1986] Yoshigi, N.; Chikano, T.; Kamimura, M. Production of alpha-glucosidases I and II from Bacillus cereus NY-14 (1986), Agric. Biol. Chem., 50, 1335-1337.
[Suzuki 1984] Suzuki, Y.; Tamagawa, S. The lack of identity between Bacillus stearothermophilus and Bacillus thermoglucosidases in serological patterns of exo-oligo-1,6-glucosidase and exo-alpha-1,4-glucosidase (1984), Appl. Microbiol. Biotechnol., 20, 218-220.
[Wacker 1984] Wacker, H.; Aggeler, R.; Kretchmer, N.; O'Neill, B.; Takesue, Y.; Semenza, G. A two-active site one-polypeptide enzyme: the isomaltase from sea lion small intestinal brush-border membrane. Its possible phylogenetic relationship with sucrase-isomaltase (1984), J. Biol. Chem., 259, 4878-4884.
[Suzuki 1983] Suzuki, Y.; Takii, Y.; Taguchi, H. A simplified method of the purification of Bacillus cereus ATCC 7064 exo-oligo-1,6-glucosidase by the use of immunosorbent (1983), Eur. J. Appl. Microbiol. Biotechnol., 18, 254-256.
[Suzuki 1982a] Suzuki, Y.; Aoki, R.; Hayashi, H. Assignment of a p-nitrophenyl-alpha-D-glucopyranoside hydrolyzing alpha-glucosidase of Bacillus cereus ATCC 7064 to an exo-oligo-1,6-glucosidase (1982), Biochim. Biophys. Acta, 704, 476-483.
[Suzuki 1982b] Suzuki, Y.; Imai, T. Abnormally high tolerance against proteolysis of an exo-oligo-1,6-glucosidase from a thermophile Bacillus thermoglucosidius KP 1006, compared with its mesophilic counterpart from Bacillus cereus ATCC 7064 (1982), Biochim. Biophys. Acta, 705, 124-126.
[Skovbjerg 1979] Skovbjerg, H.; Sjoestroem, H.; Noren, O. Does sucrase-isomaltase always exist as a complex in human intestine? (1979), FEBS Lett., 108, 399-402.
[Suzuki 1979] Suzuki, Y.; Ueda, Y.; Nakamura, N.; Abe, S. Hydrolysis of low molecular weight isomaltosaccharides by a p-nitrophenyl-alpha-D-glucopyranoside-hydrolyzing alpha-glucosidase from a thermophile, Bacillus thermoglucosidius KP 1006 (1979), Biochim. Biophys. Acta, 566, 62-66.
[Marshall 1977] Marshall, J.J.; Sturgeon, C.M.; Whelan, W.J. Solubilization of porcine intestinal alpha-glucosidases and evidence for the separate identities of isomaltase and limit dextrinase (1977), Anal. Biochem., 82, 435-444.
[Quaroni 1974] Quaroni, A.; Gershon, E.; Semenza, G. Affinity labeling of the active sites in the sucrase-isomaltase complex from small intestine (1974), J. Biol. Chem., 249, 6424-6433.
[Asp 1973] Asp, N.G.; Dahlqvist, A. Separation of human small-intestinal sucrase from isomaltase (1973), FEBS Lett., 35, 303-305.
[Yamamoto 1990] Yamamoto, M.; Horikoshi, K. Purification and properties of an oligo-1,6-glucosidase from alkalophilic Bacillus species (1990), Carbohydr. Res., 197, 227-235.
[Watanabe 1991] Watanabe, K.; Kitamura, K.; Hata, Y.; Katsube, Y.; Suzuki, Y. Overproduction, purification and crystallization of Bacillus cereus oligo-1,6-glucosidase (1991), FEBS Lett., 290, 221-223.
[Wu 1992] Wu, G.D.; Wang, W.; Traber, P.G. Isolation and characterization of the human sucrase-isomaltase gene and demonstration of intestine-specific transcriptional elements (1992), J. Biol. Chem., 267, 7863-7870.
[Watanabe 1997] Watanabe, K.; Hata, Y.; Kizaki, K; Katsube, Y.; Suzuki, Y. The refined crystal structure of Bacillus cereus oligo-1,6-glucosidase at 2.0 A resolution. Structural characterization of proline-substitution sites for protein thermostabilization (1997), J. Mol. Biol., 269, 142-153.
[Broyart 1990] Broyart, J.P.; Hugot, J.P.; Perret, C.; Porteu, A. Molecular cloning and characterization of a rat intestinal sucrase-isomaltase cDNA. Regulation of sucrase-isomaltase gene expression by sucrose feeding (1990), Biochim. Biophys. Acta, 1087, 61-67.
[Wiltz 1991] Wiltz, O.; O'Hara, C.J.; Steele, G.D.; Mercurio, A.M. Expression of enzymatically active sucrase-isomaltase is a ubiquitous property of colon adenocarcinomas (1991), Gastroenterology, 100, 1266-1278.
[van den Broek 2003] van den Broek, L.A.M.; Struijs, K.; Verdoes, J.C.; Beldman, G.; Voragen, A.G.J. Cloning and characterization of two alpha-glucosidases from Bifidobacterium adolescentis DSM20083 (2003), Appl. Microbiol. Biotechnol., 61, 55-60.
[Lohse 2000] Lohse, A.; Hardlei, T.; Jensen, A.; Plesner, I.W.; Bols, M. Investigation of the slow inhibition of almond beta-glucosidase and yeast isomaltase by 1-azasugar inhibitors: evidence for the 'direct binding' model (2000), Biochem. J., 349, 211-215.
[Takesue 2001] Takesue, Y.; Yokota, K.; Oda, S.; Takesue, S. Comparison of sucrase-free isomaltase with sucrase-isomaltase purified from the house musk shrew Suncus murinus (2001), Biochim. Biophys. Acta, 1544, 341-349.
[Watanabe 2001] Watanabe, K.; Miyake, K.; Suzuki, Y. Identification of catalytic and substrate-binding site residues in Bacillus cereus ATCC7064 oligo-1,6-glucosidase (2001), Biosci. Biotechnol. Biochem., 65, 2058-2064.
[Toda 2001] Toda, M.; Kawabata, J.; Kasai, T. Inhibitory effects of ellagi- and gallotannins on rat intestinal alpha-glucosidase complexes (2001), Biosci. Biotechnol. Biochem., 65, 542-547.
[Watanabe 2002] Watanabe, K.; Fujiwara, H.; Inui, K.; Suzuki, Y. Oligo-1,6-glucosidase from a thermophile, Bacillus thermoglucosidasius KP1006, was efficiently produced by combinatorial expression of GroEL in Escherichia coli (2002), Biotechnol. Appl. Biochem., 35, 35-43.
[Hertel 2000] Hertel, S.; Heinz, F.; Vogel, M. Hydrolysis of low-molecular-weight oligosaccharides and oligosaccharide alditols by pig intestinal sucrase/isomaltase and glucosidase/maltase (2000), Carbohydr. Res., 326, 264-276.
[Oslancova 2002] Oslancova, A.; Janecek, A. Oligo-1,6-glucosidase and neopullulanase enzyme subfamilies from the alpha-amylase family defined by the fifth conserved sequence region (2002), Cell. Mol. Life Sci., 59, 1945-1959.
[Frandsen 2002] Frandsen, T.P.; Palcic, M.M.; Svensson, B. Substrate recognition by three family 13 yeast alpha-glucosidases. Evaluation of deoxygenated and conformationally biased isomaltosides (2002), Eur. J. Biochem., 269, 728-734.
[Finn 2001] Finn, A.L.; Kuzhikandathil, E.V.; Oxford, G.S.; Itoh-Lindstrom, Y. Sucrase-isomaltase is an adenosine 3',5'-cyclic monophosphate-dependent epithelial chloride channel (2001), Gastroenterology, 120, 117-125.
[Yamaguchi 2004] Yamaguchi, K.; Morimoto, N.; Wang, Y.; Watanabe, K.; Unno, T.; Ito, H.; Matsui, H. Cloning and expression of an oligo-1,6-glucosidase gene from Arthrobacter globiformis I42 and biochemical characterization of the recombinant enzyme (2004), J. Appl. Glycosci., 51, 37-40.
[Noguchi 2003] Noguchi, A.; Yano, M.; Ohshima, Y.; Hemmi, H.; Inohara-ochiai, M.; Okada, M.; Min, K.s.; Nakayama, T.; Nishino, T. Deciphering the molecular basis of the broad substrate specificity of alpha-glucosidase from Bacillus sp. SAM1606 (2003), J. Biochem., 134, 543-550.
[Proepsting 2003] Proepsting, M.J.; Jacob, R.; Naim, H.Y. A glutamine to proline exchange at amino acid residue 1098 in sucrase causes a temperature-sensitive arrest of sucrase-isomaltase in the endoplasmic reticulum and cis-Golgi (2003), J. Biol. Chem., 278, 16310-16314.
[Gu 2006] Gu, N.; Adachi, T.; Takeda, J.; Aoki, N.; Tsujimoto, G.; Ishihara, A.; Tsuda, K.; Yasuda, K. Sucrase-isomaltase gene expression is inhibited by mutant hepatocyte nuclear factor (HNF)-1alpha and mutant HNF-1beta in Caco-2 cells (2006), J. Nutr. Sci. Vitaminol., 52, 105-112.
[Bosse 2007] Bosse, T.; Fialkovich, J.J.; Piaseckyj, C.M.; Beuling, E.; Broekman, H.; Grand, R.J.; Montgomery, R.K.; Krasinski, S.D. Gata4 and Hnf1alpha are partially required for the expression of specific intestinal genes during development (2007), Am. J. Physiol. Gastrointest. Liver Physiol., 292, G1302-G1314.
[Gu 2007] Gu, N.; Adachi, T.; Matsunaga, T.; Tsujimoto, G.; Ishihara, A.; Yasuda, K.; Tsuda, K. HNF-1alpha participates in glucose regulation of sucrase-isomaltase gene expression in epithelial intestinal cells (2007), Biochem. Biophys. Res. Commun., 353, 617-622.
[Suzuki 2008] Suzuki, T.; Mochizuki, K.; Goda, T. Histone H3 modifications and Cdx-2 binding to the sucrase-isomaltase (SI) gene is involved in induction of the gene in the transition from the crypt to villus in the small intestine of rats (2008), Biochem. Biophys. Res. Commun., 369, 788-793.
[Naumoff 2007] Naumoff, D.G. Structure and evolution of the mammalian maltase-glucoamylase and sucrase-isomaltase genes (2007), Mol. Biol., 41, 962-973.
[Yamamoto 2008] Yamamoto, K.; Miyake, H.; Kusunoki, M.; Osaki, S. Crystallization and preliminary X-ray analysis of isomaltase from Saccharomyces cerevisiae (2008), Acta Crystallogr. Sect. F, 64, 1024-1026.
[Pokusaeva 2009] Pokusaeva, K.; OConnell-Motherway, M.; Zomer, A.; Fitzgerald, G.F.; van Sinderen, D. Characterization of two novel alpha-glucosidases from Bifidobacterium breve UCC2003 (2009), Appl. Environ. Microbiol., 75, 1135-1143.
[Minami 2008] Minami, Y.; Kuriyama, C.; Ikeda, K.; Kato, A.; Takebayashi, K.; Adachi, I.; Fleet, G.W.; Kettawan, A.; Okamoto, T.; Asano, N. Effect of five-membered sugar mimics on mammalian glycogen-degrading enzymes and various glucosidases (2008), Bioorg. Med. Chem., 16, 2734-2740.
[Yorita 2009] Yorita, S.; Mochizuki, K.; Goda, T. Induction of histone acetylation on the sucrase-isomaltase gene in the postnatal rat jejunum (2009), Biosci. Biotechnol. Biochem., 73, 933-935.
[Quezada-Calvillo 2008] Quezada-Calvillo, R.; Sim, L.; Ao, Z.; Hamaker, B.R.; Quaroni, A.; Brayer, G.D.; Sterchi, E.E.; Robayo-Torres, C.C.; Rose, D.R.; Nichols, B.L. Luminal starch substrate "brake" on maltase-glucoamylase activity is located within the glucoamylase subunit (2008), J. Nutr., 138, 685-692.
[Wetzel 2009] Wetzel, G.; Heine, M.; Rohwedder, A.; Naim, H.Y. Impact of glycosylation and detergent-resistant membranes on the function of intestinal sucrase-isomaltase (2009), Biol. Chem., 390, 545-549.
[Sim 2010] Sim, L.; Willemsma, C.; Mohan, S.; Naim, H.Y.; Pinto, B.M.; Rose, D.R. Structural basis for substrate selectivity in human maltase-glucoamylase and sucrase-isomaltase N-terminal domains (2010), J. Biol. Chem., 285, 17763-17770.
[Jones 2011] Jones, K.; Sim, L.; Mohan, S.; Kumarasamy, J.; Liu, H.; Avery, S.; Naim, H.Y.; Quezada-Calvillo, R.; Nichols, B.L.; Pinto, B.M.; Rose, D.R. Mapping the intestinal alpha-glucogenic enzyme specificities of starch digesting maltase-glucoamylase and sucrase-isomaltase (2011), Bioorg. Med. Chem., 19, 3929-3934.
[Eskandari 2011] Eskandari, R.; Jones, K.; Rose, D.R.; Pinto, B.M. Selectivity of 3-O-methylponkoranol for inhibition of N- and C-terminal maltase glucoamylase and sucrase isomaltase, potential therapeutics for digestive disorders or their sequelae (2011), Bioorg. Med. Chem. Lett., 21, 6491-6494.
[Yamamoto 2010] Yamamoto, K.; Miyake, H.; Kusunoki, M.; Osaki, S. Crystal structures of isomaltase from Saccharomyces cerevisiae and in complex with its competitive inhibitor maltose (2010), FEBS J., 277, 4205-4214.
[Teste 2010] Teste, M.A.; Francois, J.M.; Parrou, J.L. Characterization of a new multigene family encoding isomaltases in the yeast Saccharomyces cerevisiae, the IMA family (2010), J. Biol. Chem., 285, 26815-26824.
[Choi 2013] Choi, K.H.; Hwang, S.; Cha, J. Identification and characterization of MalA in the maltose/maltodextrin operon of Sulfolobus acidocaldarius DSM639 (2013), J. Bacteriol., 195, 1789-1799.
[Natori 2014] Natori, Y.; Sakuma, T.; Yoshimura, Y.; Kinami, K.; Hirokami, Y.; Sato, K.; Adachi, I.; Kato, A.; Takahata, H. Synthesis and biological evaluation of alpha-1-C-4'-arylbutyl-L-arabinoiminofuranoses, a new class of alpha-glucosidase inhibitors (2014), Bioorg. Med. Chem. Lett., 24, 3298-3301.
[Deng 2014] Deng, X.; Petitjean, M.; Teste, M.; Kooli, W.; Tranier, S.; Francois, J.; Parrou, J. Similarities and differences in the biochemical and enzymological properties of the four isomaltases from Saccharomyces cerevisiae (2014), FEBS Open Bio, 4, 200-212.
[Rodriguez 2013] Rodriguez, D.; Ramsay, A.J.; Quesada, V.; Garabaya, C.; Campo, E.; Freije, J.M.; Lopez-Otin, C. Functional analysis of sucrase-isomaltase mutations from chronic lymphocytic leukemia patients (2013), Hum. Mol. Genet., 22, 2273-2282.
[Diaz-Sotomayor 2013] Diaz-Sotomayor, M.; Quezada-Calvillo, R.; Avery, S.E.; Chacko, S.K.; Yan, L.K.; Lin, A.H.; Ao, Z.H.; Hamaker, B.R.; Nichols, B.L. Maltase-glucoamylase modulates gluconeogenesis and sucrase-isomaltase dominates starch digestion glucogenesis (2013), J. Pediatr. Gastroenterol. Nutr., 57, 704-712.
[Wang 2017] Wang, S.; Wang, Q.; Zhou, Y.; Lu, Z.; Zhang, G.; Ma, Y. A new GH13 alpha-glucosidase from alkaliphilic Bacillus pseudofirmus 703 with both exo-alpha-1, 4-glucosidase and oligo-1, 6-glucosidase activities toward amylopectin (2017), Int. J. Biol. Macromol., 101, 973-982 .
[Delgado 2017] Delgado, S.; Florez, A.B.; Guadamuro, L.; Mayo, B. Genetic and biochemical characterization of an oligo-alpha-1,6-glucosidase from Lactobacillus plantarum (2017), Int. J. Food Microbiol., 246, 32-39 .
[Gericke 2017] Gericke, B.; Schecker, N.; Amiri, M.; Naim, H.Y. Structure-function analysis of human sucrase-isomaltase identifies key residues required for catalytic activity (2017), J. Biol. Chem., 292, 11070-11078 .